Klhdc2 (MGI:MGI:1916804)
Organism: Mus musculus
Type: Gene Ontology causal activity model

Annotated activities:
- Klhdc2 has protein binding; input Trip13 [physical interaction: PMID 11591653]